MNXR163133: Metabolism (Formation/Degradation) of TyrArgSer

Reaction: L-serine (MNXM737787) + L-arginine (MNXM739527) + L-tyrosine (MNXM76) = Tyrosyl-Arginyl-Serine (MNXM744960) + 2 H2O (WATER)
Mass and charge balanced.
Compounds:
- L-serine (MNXM737787; chebi:33384), C3H7NO3, charge 0, SMILES [NH3+][C@@H](CO)C(=O)[O-]
- L-arginine (MNXM739527; chebi:32682), C6H15N4O2, charge 1, SMILES NC(=[NH2+])NCCC[C@H]([NH3+])C(=O)[O-]
- L-tyrosine (MNXM76; chebi:58315), C9H11NO3, charge 0, SMILES [NH3+][C@@H](CC1=CC=C(O)C=C1)C(=O)[O-]
- Tyrosyl-Arginyl-Serine (MNXM744960; biggM:tyrargser), C18H29N6O6, charge 1, SMILES NC(=[NH2+])NCCC[C@H](NC(=O)[C@H](N)CC1=CC=C(O)C=C1)C(=O)N[C@H](CO)C(=O)O
- H2O (WATER; mnx:WATER), H2O, charge 0, SMILES [H]O[H]

The same reaction in each source database:
- BiGG TYRARGSERr (Metabolism (Formation/Degradation) of TyrArgSer): L-Arginine + L-Serine + L-Tyrosine = 2 H2O H2O + Tyrosyl-Arginyl-Serine
- VMH TYRARGSERr: 2 Water + Tyrosyl-Arginyl-Serine => L-serine + L-arginine + L-tyrosine
